EC 1.11.2.1: unspecific peroxygenase (BRENDA) (part 3 of 6)
Reaction: RH + H2O2 = ROH + H2O

Substrates and products (continued):
- veratryl alcohol + H2O2 -> veratraldehyde + H2O; Cyclocybe aegerita, Chaetomium globosum, Cyclocybe aegerita DSM 22459, Coprinopsis cinerea, Marasmius rotula, Achaetomiella virescens, Daldinia caldariorum, Candolleomyces aberdarensis, Coprinellus radians, Coprinopsis verticillata, Marasmius wettsteinii, Marasmius wettsteinii DSM 106021 [Molina-Espeja 2014, Kiebist 2017, Molina-Espeja 2015, Carro 2015, Karich 2016, Linde 2020, de Santos 2021, Martin-Diaz 2021, Aranda 2018a, Kinner 2021, Ullrich 2018]

Cofactors:
- cytochrome P450; Sulfurisphaera tokodaii [Hayakawa 2014b]
- heme; Cyclocybe aegerita, Marasmius rotula, Coprinopsis cinerea, Chaetomium globosum, Coprinellus radians, Hypoxylon sp. EC38, Candolleomyces aberdarensis, Thermothelomyces thermophilus, Marasmius wettsteinii [Hofrichter 2006, Piontek 2010, Kluge 2007, Peng 2010, Kinne 2008, Molina-Espeja 2014, Poraj-Kobielska 2015, Kiebist 2015, Lucas 2015, Molina-Espeja 2016, Kiebist 2017, Hofrichter 2014, Molina-Espeja 2015, Carro 2015, Peter 2014, Karich 2016, Wang 2015, Mate 2017, Rotilio 2021, de Santos 2021, Knorrscheidt 2021b, Mireles 2021, Ullrich 2018]
- heme (containing a FeIII/FeII couple); Sulfurisphaera tokodaii [Hayakawa 2014b]
- heme (heme-thiolate protein); Coprinellus radians [Anh 2007]
- heme (the enzyme contains about 0.5 mol of heme per mole of protein); Achaetomiella virescens, Daldinia caldariorum [Linde 2020]
- NADH; Sulfurisphaera tokodaii [Hayakawa 2014b]

Metals and ions:
- Iron (a FeIII/FeII couple in the heme cofactor of cytochrome P-450); Sulfurisphaera tokodaii [Hayakawa 2014b]
- Mg2+ (contains Mg2+); Thermothelomyces thermophilus, Marasmius rotula [Knorrscheidt 2021b, Ullrich 2018]

Activators (+):
- acetone (2% (v/v) acetone boosts the activity of the enzyme by up to 2fold); Hypoxylon sp. EC38 [Rotilio 2021]
- acetonitrile (5% (v/v) acetonitrile boosts the activity of the enzyme by up to 6fold); Hypoxylon sp. EC38 [Rotilio 2021]
- H2O2 (in the presence of 5 mM veratryl alcohol, optimal activity is observed with 2 mM H2O2, but the enzyme still exhibits 35% of the maximum activity with 10 mM H2O2); Cyclocybe aegerita [Ullrich 2004]

Inhibitors (-):
- 2,2'-azinobis-(3-ethylbenzothiazoline-6-sulfonate); Achaetomiella virescens [Linde 2020]
- 4-nitrotoluene (the low extent of 4-nitrotoluene oxidation is attributable to inhibition of the enzyme by the substrate); Cyclocybe aegerita [Kinne 2010]
- benzyl alcohol; Daldinia caldariorum [Linde 2020]
- benzyloxyacetate (reversible inhibitor); Cyclocybe aegerita [Mireles 2021]
- DMSO (DMSO is hardly tolerated by the enzyme (the residual activity drops to near 0% with 2% (v/v) DMSO)); Hypoxylon sp. EC38 [Rotilio 2021]
- H2O2 (after exposition to 2 mM H2O2, the enzyme does not exceed 60% residual activity); Cyclocybe aegerita, Marasmius rotula [Karich 2016]
- H2O2 (at pH 5.0, the enzyme shows 50% residual activity at 5 mM H2O2, and at pH 8.0, the enzyme shows 40% residual activity at 5 mM H2O2); Coprinopsis cinerea [Karich 2016]
- H2O2 (the enzyme is quickly inactivated due to an excess of hydrogen peroxide); Cyclocybe aegerita [Mireles 2021]
- H2O2 (the enzyme retains 75% and 40% of the activity in the presence of 5 mM and 10 mM H2O2 whereas the optimal activity is observed at 2 mM H2O2); Hypoxylon sp. EC38 [Rotilio 2021]
- veratryl alcohol; Daldinia caldariorum [Linde 2020]

Ki:
- 3.45 mM for benzyloxyacetate (at pH 7.0 and 30°C); Cyclocybe aegerita [Mireles 2021]
- 45.4 mM for veratryl alcohol (at 25°C, pH not specified in the publication); Daldinia caldariorum [Linde 2020]
- 7.86 mM for 2,2'-azinobis-(3-ethylbenzothiazoline-6-sulfonate) (at 25°C, pH not specified in the publication); Achaetomiella virescens [Linde 2020]
- 9.28 mM for benzyl alcohol (at 25°C, pH not specified in the publication); Daldinia caldariorum [Linde 2020]

KM:
- 0.0107 mM for oleic acid (pH and temperature not specified in the publication); Chaetomium globosum [Aranda 2018b]
- 0.0141 mM for 4-hydroxy-trans-stilbene (at pH 7.0 and 24°C); Cyclocybe aegerita [Aranda 2018a]
- 0.0153 mM for trans-stilbene (at pH 7.0 and 24°C); Marasmius rotula [Aranda 2018a]
- 0.018 mM for 5-nitro-1,3-benzodioxole (at pH 7.0 and 25°C); Hypoxylon sp. EC38 [Rotilio 2021]
- 0.0189 mM for 4-hydroxy-trans-stilbene (at pH 7.0 and 24°C); Coprinopsis cinerea [Aranda 2018a]
- 0.0208 mM for trans-stilbene (at pH 7.0 and 24°C); Cyclocybe aegerita [Aranda 2018a]
- 0.025 mM for 2,2'-azinobis(3-ethylbenzthiazoline-6-sulfonic acid) (at pH 4.4 and 20°C); Cyclocybe aegerita [Molina-Espeja 2014]
- 0.03 mM for 2,2'-azinobis(3-ethylbenzthiazoline-6-sulfonic acid) (at pH 4.5 and 25°C); Hypoxylon sp. EC38 [Rotilio 2021]
- 0.0305 mM for trans-stilbene (at pH 7.0 and 24°C); Coprinopsis cinerea [Aranda 2018a]
- 0.037 mM for 2,2'-azinobis(3-ethylbenzthiazoline-6-sulfonic acid) (in sodium citrate buffer, pH 4.5, at 25°C); Cyclocybe aegerita [Kluge 2007]
- 0.037 mM for 2,2'-azinobis-(3-ethylbenzothiazoline-6-sulfonate) (at pH 4.5 in sodium phosphate/citrate buffer, in the presence of 5 mM benzyl alcohol, at 25°C); Cyclocybe aegerita [Ullrich 2004]
- 0.0389 mM for oleic acid (pH and temperature not specified in the publication); Marasmius rotula [Aranda 2018b]
- 0.043 mM for 2,2'-azinobis(3-ethylbenzthiazoline-6-sulfonic acid) (mutant enzyme T120V/S226G/T320N, at pH 4.4 and 30°C); Cyclocybe aegerita [Mate 2017]
- 0.043 mM for 2,2'-azinobis(3-ethylbenzthiazoline-6-sulfonic acid) (mutant enzyme T120V/S226G/T320R, at pH 4.4 and 30°C); Cyclocybe aegerita [Mate 2017]
- 0.0464 mM for 4-hydroxy-trans-stilbene (at pH 7.0 and 24°C); Marasmius rotula [Aranda 2018a]
- 0.048 mM for 2,2'-azinobis(3-ethylbenzthiazoline-6-sulfonic acid) (mutant enzyme F12Y/A14V/R15GA21D/V57A/L67F/V75I/I248V/F311L, at pH 4.0, temperature not specified in the publication); Cyclocybe aegerita [Molina-Espeja 2016]
- 0.048 mM for 2,2'-azinobis(3-ethylbenzthiazoline-6-sulfonic acid) (recombinant enzyme from Saccharomyces cerevisiae, at pH 4.0, temperature not specified in the publication); Cyclocybe aegerita [Molina-Espeja 2015]
- 0.049 mM for 2,2'-azinobis-(3-ethylbenzothiazoline-6-sulfonate) (in sodium phosphate-citrate buffer at pH 4.5 and 25°C); Coprinellus radians [Anh 2007]
- 0.05 mM for 2,2'-azinobis(3-ethylbenzthiazoline-6-sulfonic acid) (recombinant enzyme from Pichia pastoris, at pH 4.0, temperature not specified in the publication); Cyclocybe aegerita [Molina-Espeja 2015]
- 0.054 mM for indole (at pH 7.0 and 25°C); Hypoxylon sp. EC38 [Rotilio 2021]
- 0.0575 mM for 2,6-dimethoxyphenol (at pH 5.0 and 25°C); Hypoxylon sp. EC38 [Rotilio 2021]
- 0.059 mM for 2,2'-azinobis-(3-ethylbenzothiazoline-6-sulfonate) (wild type enzyme, at 25°C, pH not specified in the publication); Daldinia caldariorum [Linde 2020]
- 0.069 mM for Pyridine (in 10 mM phosphate buffer (pH 7.0), temperature not specified in the publication); Cyclocybe aegerita [Ullrich 2008]
- 0.069 mM for Pyridine (pH 5.6, 22°C); Cyclocybe aegerita [Peter 2013]
- 0.071 mM for 2,2'-azinobis(3-ethylbenzthiazoline-6-sulfonic acid) (pH 4.5, 25°C); Marasmius rotula [Groebe 2011]
- 0.083 mM for 2,2'-azinobis(3-ethylbenzthiazoline-6-sulfonic acid) (mutant enzyme F12Y/A14V/R15G/A21D/V57A/L67F/V75I/I248V/F311L, at pH 4.4 and 30°C); Cyclocybe aegerita [Mate 2017]
- 0.088 mM for veratryl alcohol (in sodium phosphate-citrate buffer at pH 7.0 and 25°C); Coprinellus radians [Anh 2007]
- 0.11 mM for 5-nitro-1,3-benzodioxole (mutant enzyme L60F, at pH 7.0 and 25°C); Thermothelomyces thermophilus [Knorrscheidt 2021a]
- 0.118 mM for benzyl alcohol (pH 5.5, 25°C); Marasmius rotula [Groebe 2011]
- 0.126 mM for 2,6-dimethoxyphenol (mutant enzyme F12Y/A14V/R15GA21D/V57A/L67F/V75I/I248V/F311L, at pH 7.0, temperature not specified in the publication); Cyclocybe aegerita [Molina-Espeja 2016]
- 0.127 mM for Naphthalene (mutant enzyme G241D/R257K, at pH 7.0, temperature not specified in the publication); Cyclocybe aegerita [Molina-Espeja 2016]
- 0.133 mM for 2,6-dimethoxyphenol (pH 5.5, 25°C); Marasmius rotula [Groebe 2011]
- 0.16 mM for veratryl alcohol (wild type enzyme, at 25°C, pH not specified in the publication); Daldinia caldariorum [Linde 2020]
- 0.179 mM for benzyl alcohol (wild type enzyme, at 25°C, pH not specified in the publication); Daldinia caldariorum [Linde 2020]
- 0.181 mM for 2,2'-azinobis(3-ethylbenzthiazoline-6-sulfonic acid) (mutant enzyme G241D/R257K, at pH 4.0, temperature not specified in the publication); Cyclocybe aegerita [Molina-Espeja 2016]
- 0.19 mM for Naphthalene (mutant enzyme F88L, at 25°C, pH not specified in the publication); Achaetomiella virescens [Linde 2020]
- 0.239 mM for 2,2'-azinobis-(3-ethylbenzothiazoline-6-sulfonate) (wild type enzyme, at 25°C, pH not specified in the publication); Achaetomiella virescens [Linde 2020]
- 0.255 mM for Naphthalene (mutant enzyme T158F, at 25°C, pH not specified in the publication); Achaetomiella virescens [Linde 2020]
- 0.261 mM for dimethylene-5-nitrobenzene (free enzyme, at pH 7.0, temperature not specified in the publication); Cyclocybe aegerita [Poraj-Kobielska 2015]
- 0.279 mM for veratryl alcohol (pH 5.5, 25°C); Marasmius rotula [Groebe 2011]
- 0.29 mM for 5-nitro-1,3-benzodioxole (mutant enzyme F59Q/L60M/S159G/F154A, at pH 7.0 and 25°C); Thermothelomyces thermophilus [Knorrscheidt 2021a]
- 0.298 mM for 2,6-dimethoxyphenol (at pH 7.0 in sodium phosphate/citrate buffer, at 25°C); Cyclocybe aegerita [Ullrich 2004]
- 0.298 mM for 2,6-dimethoxyphenol (in sodium citrate buffer, pH 7.0, at 25°C); Cyclocybe aegerita [Kluge 2007]
- 0.303 mM for 5-nitro-1,3-benzodioxole (mutant enzyme F59Q/L60F/S159G, at pH 7.0 and 25°C); Thermothelomyces thermophilus [Knorrscheidt 2021a]
- 0.309 mM for isophorone (at pH 7.0 and 30°C); Chaetomium globosum [Aranda 2019]
- 0.32 mM for Naphthalene (in potassium phosphate buffer, pH 7.0, at 25°C); Cyclocybe aegerita [Kluge 2007]
- 0.32 mM for Naphthalene (pH 5.6, 22°C); Cyclocybe aegerita [Peter 2013]
- 0.332 mM for Naphthalene (wild type enzyme, at 25°C, pH not specified in the publication); Daldinia caldariorum [Linde 2020]
- 0.337 mM for 2,2'-azinobis-(3-ethylbenzothiazoline-6-sulfonate) (mutant enzyme F88L, at 25°C, pH not specified in the publication); Achaetomiella virescens [Linde 2020]
- 0.337 mM for 2,2'-azinobis-(3-ethylbenzothiazoline-6-sulfonate) (mutant enzyme T158F, at 25°C, pH not specified in the publication); Achaetomiella virescens [Linde 2020]
- 0.342 mM for 2,6-dimethoxyphenol (in sodium phosphate-citrate buffer at pH 4.5 and 25°C); Coprinellus radians [Anh 2007]
- 0.35 mM for 5-nitro-1,3-benzodioxole (mutant enzyme T120V/S226G/T320N, at pH 4.4 and 30°C); Cyclocybe aegerita [Mate 2017]
- 0.386 mM for 5-nitro-1,3-benzodioxole (wild type enzyme, at pH 7.0 and 25°C); Thermothelomyces thermophilus [Knorrscheidt 2021a]
- 0.397 mM for Cyclohexane (at pH 7.0 and 22°C); Coprinopsis cinerea [Peter 2014]
- 0.422 mM for 5-nitro-1,3-benzodioxole (mutant enzyme L60F/S159G, at pH 7.0 and 25°C); Thermothelomyces thermophilus [Knorrscheidt 2021a]
- 0.427 mM for dimethylene-5-nitrobenzene (polyvinylalcohol/polyethylenglycol-gel-immobilized enzyme, at pH 7.0, temperature not specified in the publication); Cyclocybe aegerita [Poraj-Kobielska 2015]
- 0.45 mM for Naphthalene (wild type enzyme, at 25°C, pH not specified in the publication); Achaetomiella virescens [Linde 2020]
- 0.483 mM for 5-nitro-1,3-benzodioxole (recombinant enzyme from Saccharomyces cerevisiae, at pH 7.0, temperature not specified in the publication); Cyclocybe aegerita [Molina-Espeja 2015]
- 0.486 mM for H2O2 (mutant enzyme F12Y/A14V/R15GA21D/V57A/L67F/V75I/I248V/F311L, with 2,6-dimethoxyphenol as cosubstrate, at pH 7.0, temperature not specified in the publication); Cyclocybe aegerita [Molina-Espeja 2016]
- 0.49 mM for 5-nitro-1,3-benzodioxole (mutant enzyme T120V/S226G/T320R, at pH 4.4 and 30°C); Cyclocybe aegerita [Mate 2017]
- 0.49 mM for H2O2 (recombinant enzyme from Saccharomyces cerevisiae, with benzyl alcohol as cosubstrate, at pH 7.0, temperature not specified in the publication); Cyclocybe aegerita [Molina-Espeja 2015]
- 0.578 mM for Naphthalene (mutant enzyme F12Y/A14V/R15GA21D/V57A/L67F/V75I/I248V/F311L, at pH 7.0, temperature not specified in the publication); Cyclocybe aegerita [Molina-Espeja 2016]
- 0.584 mM for Naphthalene (in sodium phosphate-citrate buffer at pH 7.0 and 25°C); Coprinellus radians [Anh 2007]
- 0.623 mM for benzyl alcohol (mutant enzyme F88L, at 25°C, pH not specified in the publication); Achaetomiella virescens [Linde 2020]
- 0.633 mM for isophorone (at pH 7.0 and 30°C); Humicola insolens [Aranda 2019]
- 0.635 mM for benzyl alcohol (in sodium phosphate-citrate buffer at pH 7.0 and 25°C); Coprinellus radians [Anh 2007]
- 0.68 mM for benzyl alcohol (at pH 7.0 and 25°C); Hypoxylon sp. EC38 [Rotilio 2021]
- 0.684 mM for 5-nitro-1,3-benzodioxole (at pH 6.5 and 20°C); Cyclocybe aegerita [Molina-Espeja 2014]
- 0.733 mM for 1,4-dimethoxybenzene (free enzyme, at pH 7.0, temperature not specified in the publication); Cyclocybe aegerita [Poraj-Kobielska 2015]
- 0.758 mM for 3,4-dimethoxybenzyl alcohol (at pH 4.0 and 25°C); Hypoxylon sp. EC38 [Rotilio 2021]
- 0.759 mM for 1,4-dimethoxybenzene (polyvinylalcohol/polyethylenglycol-gel-immobilized enzyme, at pH 7.0, temperature not specified in the publication); Cyclocybe aegerita [Poraj-Kobielska 2015]
- 0.778 mM for diclofenac (polyvinylalcohol/polyethylenglycol-gel-immobilized enzyme, at pH 7.0, temperature not specified in the publication); Cyclocybe aegerita [Poraj-Kobielska 2015]
- 0.79 mM for H2O2 (at pH 7.0, temperature not specified in the publication); Cyclocybe aegerita [Karich 2016]
- 0.791 mM for Naphthalene (pH 5.5, 25°C); Marasmius rotula [Groebe 2011]
- 0.85 mM for 5-nitro-1,3-benzodioxole (recombinant enzyme from Pichia pastoris, at pH 7.0, temperature not specified in the publication); Cyclocybe aegerita [Molina-Espeja 2015]
- 0.866 mM for 2,6-dimethoxyphenol (mutant enzyme G241D/R257K, at pH 7.0, temperature not specified in the publication); Cyclocybe aegerita [Molina-Espeja 2016]
- 0.87 mM for 5-nitro-1,3-benzodioxole (mutant enzyme F12Y/A14V/R15G/A21D/V57A/L67F/V75I/I248V/F311L, at pH 4.4 and 30°C); Cyclocybe aegerita [Mate 2017]
- 0.907 mM for diclofenac (free enzyme, at pH 7.0, temperature not specified in the publication); Cyclocybe aegerita [Poraj-Kobielska 2015]
- 0.994 mM for Cyclohexane (at pH 7.0 and 22°C); Cyclocybe aegerita [Peter 2014]
- 1.001 mM for benzyl alcohol (at pH 7.0 in sodium phosphate/citrate buffer, at 25°C); Cyclocybe aegerita [Ullrich 2004]
- 1.001 mM for benzyl alcohol (in sodium citrate buffer, pH 7.0, at 25°C); Cyclocybe aegerita [Kluge 2007]
- 1.15 mM for veratryl alcohol (mutant enzyme F88L, at 25°C, pH not specified in the publication); Achaetomiella virescens [Linde 2020]
- 1.201 mM for H2O2 (in the presence of 5 mM benzyl alcohol, in sodium phosphate-citrate buffer at pH 7.0 and 25°C); Coprinellus radians [Anh 2007]
- 1.25 mM for H2O2 (mutant enzyme G241D/R257K, with 2,6-dimethoxyphenol as cosubstrate, at pH 7.0, temperature not specified in the publication); Cyclocybe aegerita [Molina-Espeja 2016]
- 1.313 mM for H2O2 (at pH 7.0 in sodium phosphate/citrate buffer, at 25°C); Cyclocybe aegerita [Ullrich 2004]
- 1.313 mM for H2O2 (in sodium citrate buffer, pH 7.0, at 25°C); Cyclocybe aegerita [Kluge 2007]
- 1.37 mM for H2O2 (at pH 7.0 and 20°C); Cyclocybe aegerita [Molina-Espeja 2014]
- 1.38 mM for isophorone (at pH 7.0 and 30°C); Cyclocybe aegerita [Aranda 2019]
- 1.43 mM for 1,2-dimethoxy-4-(methoxymethyl)benzene (pH 5.6, 22°C); Cyclocybe aegerita [Peter 2013]
- 1.43 mM for methyl 3,4-dimethoxybenzyl ether (in potassium phosphate buffer (50 mM, pH 7.0), at 23°C); Cyclocybe aegerita [Kinne 2009]
- 1.53 mM for H2O2 (recombinant enzyme from Pichia pastoris, with benzyl alcohol as cosubstrate, at pH 7.0, temperature not specified in the publication); Cyclocybe aegerita [Molina-Espeja 2015]
- 1.844 mM for Cyclohexanol (at pH 7.0 and 22°C); Marasmius rotula [Peter 2014]
- 1.87 mM for benzyl alcohol (mutant enzyme T158F, at 25°C, pH not specified in the publication); Achaetomiella virescens [Linde 2020]
- 1.9 mM for benzyl alcohol (at pH 7.0 and 20°C); Cyclocybe aegerita [Molina-Espeja 2014]
- 1.99 mM for H2O2 (in potassium phosphate buffer (50 mM, pH 7.0), at 23°C); Cyclocybe aegerita [Kinne 2009]
- 11.4 mM for H2O2 (at pH 7.0, temperature not specified in the publication); Coprinopsis cinerea [Karich 2016]
- 18.4 mM for Cyclohexane (pH 5.6, 22°C); Cyclocybe aegerita [Peter 2013]
- 2.1 mM for tetrahydrofuran (in potassium phosphate buffer (50 mM, pH 7.0), at 23°C); Cyclocybe aegerita [Kinne 2009]
- 2.242 mM for Cyclohexane (at pH 7.0 and 22°C); Marasmius rotula [Peter 2014]
- 2.367 mM for veratryl alcohol (at pH 7.0 in sodium phosphate/citrate buffer, at 25°C); Cyclocybe aegerita [Ullrich 2004]
- 2.367 mM for veratryl alcohol (in sodium citrate buffer, pH 7.0, at 25°C); Cyclocybe aegerita [Kluge 2007]
- 2.5 mM for benzyl alcohol (recombinant enzyme from Saccharomyces cerevisiae, at pH 7.0 temperature not specified in the publication); Cyclocybe aegerita [Molina-Espeja 2015]
- 2.8 mM for benzyl alcohol (recombinant enzyme from Pichia pastoris, at pH 7.0 temperature not specified in the publication); Cyclocybe aegerita [Molina-Espeja 2015]
- 2.94 mM for veratryl alcohol (wild type enzyme, at 25°C, pH not specified in the publication); Achaetomiella virescens [Linde 2020]
- 23.2 mM for ethylbenzene (pH 5.0, 25°C); Sulfurisphaera tokodaii [Hayakawa 2014b]
- 23.2 mM for H2O2 (pH 5, 30°C, wild-type enzyme); Sulfurisphaera tokodaii [Hayakawa 2014a]
- 26.2 mM for ethylbenzene (pH 10.0, 25°C); Sulfurisphaera tokodaii [Hayakawa 2014b]
- 26.2 mM for H2O2 (pH 10, 30°C, wild-type enzyme); Sulfurisphaera tokodaii [Hayakawa 2014a]
- 28.94 mM for H2O2 (at pH 7.0, temperature not specified in the publication); Marasmius rotula [Karich 2016]
- 3.1 mM for veratryl alcohol (at pH 7.0, temperature not specified in the publication); Cyclocybe aegerita [Karich 2016]
- 3.14 mM for H2O2 (pH 5.5, 25°C); Marasmius rotula [Groebe 2011]
- 3.6 mM for Benzene (pH 7.0, temperature not specified in the publication); Cyclocybe aegerita [Karich 2013]
- 3.97 mM for veratryl alcohol (mutant enzyme T158F, at 25°C, pH not specified in the publication); Achaetomiella virescens [Linde 2020]
- 30.6 mM for H2O2 (pH 7, 30°C, mutant enzyme F310A/F320Q); Sulfurisphaera tokodaii [Hayakawa 2014a]
- 4.976 mM for 2-methyl-2-butene (pH 5.6, 22°C); Cyclocybe aegerita [Peter 2013]
- 4.977 mM for Cyclohexanol (at pH 7.0 and 22°C); Cyclocybe aegerita [Peter 2014]
- 480 mM for propylbenzene (pH not specified in the publication, temperature not specified in the publication); Cyclocybe aegerita [Kluge 2012]
- 5.2 mM for veratryl alcohol (at pH 7.0 and 20°C); Cyclocybe aegerita [Molina-Espeja 2014]
- 6.2 mM for veratryl alcohol (recombinant enzyme from Pichia pastoris, at pH 7.0, temperature not specified in the publication); Cyclocybe aegerita [Molina-Espeja 2015]
- 6.571 mM for Cyclohexanol (at pH 7.0 and 22°C); Coprinopsis cinerea [Peter 2014]
- 694 mM for ethylbenzene (pH not specified in the publication, temperature not specified in the publication); Cyclocybe aegerita [Kluge 2012]
- 7.1 mM for benzyl alcohol (wild type enzyme, at 25°C, pH not specified in the publication); Achaetomiella virescens [Linde 2020]
- 7.2 mM for H2O2 (pH 5, 30°C, mutant enzyme F310A/F320Q); Sulfurisphaera tokodaii [Hayakawa 2014a]
- 7.9 mM for veratryl alcohol (recombinant enzyme from Saccharomyces cerevisiae, at pH 7.0, temperature not specified in the publication); Cyclocybe aegerita [Molina-Espeja 2015]
- 81.4 mM for ethylbenzene (pH 7.0, 25°C); Sulfurisphaera tokodaii [Hayakawa 2014b]
- 81.4 mM for H2O2 (pH 7, 30°C, wild-type enzyme); Sulfurisphaera tokodaii [Hayakawa 2014a]
- 9.3 mM for H2O2 (pH 10, 30°C, mutant enzyme F310A/F320Q); Sulfurisphaera tokodaii [Hayakawa 2014a]

kcat:
- 0.0093 s-1 for ethylbenzene (pH 5.0, 25°C); Sulfurisphaera tokodaii [Hayakawa 2014b]
- 0.07 s-1 for H2O2 (pH 5, 30°C, mutant enzyme F310A/F320Q); Sulfurisphaera tokodaii [Hayakawa 2014a]
- 0.09 s-1 for H2O2 (pH 10, 30°C, mutant enzyme F310A/F320Q); Sulfurisphaera tokodaii [Hayakawa 2014a]
- 0.09 s-1 for H2O2 (pH 5, 30°C, wild-type enzyme); Sulfurisphaera tokodaii [Hayakawa 2014a]
- 0.102 s-1 for cortisone (at pH 5.5 and 23°C); Marasmius wettsteinii [Ullrich 2018]
- 0.107 s-1 for cortisone (at pH 5.5 and 23°C); Marasmius rotula [Ullrich 2018]
- 0.125 s-1 for ethylbenzene (pH 7.0, 25°C); Sulfurisphaera tokodaii [Hayakawa 2014b]
- 0.13 s-1 for H2O2 (pH 7, 30°C, wild-type enzyme); Sulfurisphaera tokodaii [Hayakawa 2014a]
- 0.158 s-1 for ethylbenzene (pH 10.0, 25°C); Sulfurisphaera tokodaii [Hayakawa 2014b]
- 0.16 s-1 for H2O2 (pH 10, 30°C, wild-type enzyme); Sulfurisphaera tokodaii [Hayakawa 2014a]
- 0.17 s-1 for Naphthalene (mutant enzyme T158F, at 25°C, pH not specified in the publication); Achaetomiella virescens [Linde 2020]
- 0.21 s-1 for Pyridine (in 10 mM phosphate buffer (pH 7.0), temperature not specified in the publication); Cyclocybe aegerita [Ullrich 2008]
- 0.21 s-1 for Pyridine (pH 5.6, 22°C); Cyclocybe aegerita [Peter 2013]
- 0.26 s-1 for testosterone (at pH 7.0 and 22°C); Chaetomium globosum [Kiebist 2017]
- 0.34 s-1 for H2O2 (pH 7, 30°C, mutant enzyme F310A/F320Q); Sulfurisphaera tokodaii [Hayakawa 2014a]
- 0.89 s-1 for indole (at pH 7.0 and 25°C); Hypoxylon sp. EC38 [Rotilio 2021]
- 1.08 s-1 for Naphthalene (at 25°C, pH not specified in the publication); Achaetomiella virescens [Linde 2020]
- 1.56 s-1 for veratryl alcohol (mutant enzyme T158F, at 25°C, pH not specified in the publication); Achaetomiella virescens [Linde 2020]
- 10.4 s-1 for 5-nitro-1,3-benzodioxole (at pH 7.0 and 25°C); Hypoxylon sp. EC38 [Rotilio 2021]
- 108 s-1 for 2,6-dimethoxyphenol (at pH 7.0 in sodium phosphate/citrate buffer, at 25°C); Cyclocybe aegerita [Ullrich 2004]
- 108 s-1 for 2,6-dimethoxyphenol (in sodium citrate buffer, pH 7.0, at 25°C); Cyclocybe aegerita [Kluge 2007]
- 11 s-1 for 2,6-dimethoxyphenol (at pH 5.0 and 25°C); Hypoxylon sp. EC38 [Rotilio 2021]
- 11.24 s-1 for 2,2'-azinobis-(3-ethylbenzothiazoline-6-sulfonate) (mutant enzyme T158F, at 25°C, pH not specified in the publication); Achaetomiella virescens [Linde 2020]
- 11.7 s-1 for 4-hydroxy-trans-stilbene (at pH 7.0 and 24°C); Marasmius rotula [Aranda 2018a]
- 121 s-1 for veratryl alcohol (recombinant enzyme from Saccharomyces cerevisiae, at pH 7.0, temperature not specified in the publication); Cyclocybe aegerita [Molina-Espeja 2015]
- 123 s-1 for 2,2'-azinobis-(3-ethylbenzothiazoline-6-sulfonate) (in sodium phosphate-citrate buffer at pH 4.5 and 25°C); Coprinellus radians [Anh 2007]
- 125 s-1 for 2,2'-azinobis(3-ethylbenzthiazoline-6-sulfonic acid) (mutant enzyme G241D/R257K, at pH 4.0, temperature not specified in the publication); Cyclocybe aegerita [Molina-Espeja 2016]
- 1257 s-1 for 2-methyl-2-butene (pH 5.6, 22°C); Cyclocybe aegerita [Peter 2013]
- 126.3 s-1 for 2,2'-azinobis-(3-ethylbenzothiazoline-6-sulfonate) (mutant enzyme F88L, at 25°C, pH not specified in the publication); Achaetomiella virescens [Linde 2020]
- 127 s-1 for H2O2 (at pH 7.0, temperature not specified in the publication); Cyclocybe aegerita [Karich 2016]
- 13 s-1 for Cyclohexane (at pH 7.0 and 22°C); Coprinopsis cinerea [Peter 2014]
- 132.2 s-1 for 5-nitro-1,3-benzodioxole (mutant enzyme L60F/S159G, at pH 7.0 and 25°C); Thermothelomyces thermophilus [Knorrscheidt 2021a]
- 142 s-1 for 2,6-dimethoxyphenol (mutant enzyme G241D/R257K, at pH 7.0, temperature not specified in the publication); Cyclocybe aegerita [Molina-Espeja 2016]
- 15 s-1 for Naphthalene (in sodium phosphate-citrate buffer at pH 7.0 and 25°C); Coprinellus radians [Anh 2007]
- 153.8 s-1 for benzyl alcohol (mutant enzyme T158F, at 25°C, pH not specified in the publication); Achaetomiella virescens [Linde 2020]
- 157.2 s-1 for 2,2'-azinobis-(3-ethylbenzothiazoline-6-sulfonate) (at 25°C, pH not specified in the publication); Achaetomiella virescens [Linde 2020]
- 16.09 s-1 for benzyl alcohol (at 25°C, pH not specified in the publication); Daldinia caldariorum [Linde 2020]
- 166 s-1 for Naphthalene (in potassium phosphate buffer, pH 7.0, at 25°C); Cyclocybe aegerita [Kluge 2007]
- 166 s-1 for Naphthalene (pH 5.6, 22°C); Cyclocybe aegerita [Peter 2013]
- 1665 s-1 for H2O2 (at pH 7.0, temperature not specified in the publication); Marasmius rotula [Karich 2016]
- 17.29 s-1 for 2,2'-azinobis(3-ethylbenzthiazoline-6-sulfonic acid) (at pH 4.5 and 25°C); Hypoxylon sp. EC38 [Rotilio 2021]
- 176 s-1 for benzyl alcohol (in sodium phosphate-citrate buffer at pH 7.0 and 25°C); Coprinellus radians [Anh 2007]
- 18.6 s-1 for veratryl alcohol (mutant enzyme F88L, at 25°C, pH not specified in the publication); Achaetomiella virescens [Linde 2020]
- 1910 s-1 for H2O2 (at pH 7.0, temperature not specified in the publication); Coprinopsis cinerea [Karich 2016]
- 192 s-1 for 5-nitro-1,3-benzodioxole (mutant enzyme T120V/S226G/T320R, at pH 4.4 and 30°C); Cyclocybe aegerita [Mate 2017]
- 194 s-1 for propylbenzene (pH not specified in the publication, temperature not specified in the publication); Cyclocybe aegerita [Kluge 2012]
- 2 s-1 for 2,6-dimethoxyphenol (in sodium phosphate-citrate buffer at pH 4.5 and 25°C); Coprinellus radians [Anh 2007]
- 2.24 s-1 for veratryl alcohol (at 25°C, pH not specified in the publication); Achaetomiella virescens [Linde 2020]
- 2.3 s-1 for Naphthalene (mutant enzyme F88L, at 25°C, pH not specified in the publication); Achaetomiella virescens [Linde 2020]
- 2.39 s-1 for veratryl alcohol (at 25°C, pH not specified in the publication); Daldinia caldariorum [Linde 2020]
- 2.6 s-1 for oleic acid (pH and temperature not specified in the publication); Marasmius rotula [Aranda 2018b]
- 2.9 s-1 for 5-nitro-1,3-benzodioxole (mutant enzyme L60F, at pH 7.0 and 25°C); Thermothelomyces thermophilus [Knorrscheidt 2021a]
- 20.1 s-1 for isophorone (at pH 7.0 and 30°C); Cyclocybe aegerita [Aranda 2019]
- 203 s-1 for veratryl alcohol (recombinant enzyme from Pichia pastoris, at pH 7.0, temperature not specified in the publication); Cyclocybe aegerita [Molina-Espeja 2015]
- 219 s-1 for 5-nitro-1,3-benzodioxole (at pH 6.5 and 20°C); Cyclocybe aegerita [Molina-Espeja 2014]
- 22.1 s-1 for Naphthalene (at 25°C, pH not specified in the publication); Daldinia caldariorum [Linde 2020]
- 221 s-1 for 2,2'-azinobis(3-ethylbenzthiazoline-6-sulfonic acid) (at pH 4.4 and 20°C); Cyclocybe aegerita [Molina-Espeja 2014]
- 225 s-1 for 4-hydroxy-trans-stilbene (at pH 7.0 and 24°C); Cyclocybe aegerita [Aranda 2018a]
- 229 s-1 for Naphthalene (mutant enzyme F12Y/A14V/R15GA21D/V57A/L67F/V75I/I248V/F311L, at pH 7.0, temperature not specified in the publication); Cyclocybe aegerita [Molina-Espeja 2016]
- 238 s-1 for H2O2 (mutant enzyme F12Y/A14V/R15GA21D/V57A/L67F/V75I/I248V/F311L, with 2,6-dimethoxyphenol as cosubstrate, at pH 7.0, temperature not specified in the publication); Cyclocybe aegerita [Molina-Espeja 2016]
- 238 s-1 for H2O2 (recombinant enzyme from Saccharomyces cerevisiae, with benzyl alcohol as cosubstrate, at pH 7.0, temperature not specified in the publication); Cyclocybe aegerita [Molina-Espeja 2015]
- 25 s-1 for 2,2'-azinobis(3-ethylbenzthiazoline-6-sulfonic acid) (pH 4.5, 25°C); Marasmius rotula [Groebe 2011]
- 268 s-1 for 5-nitro-1,3-benzodioxole (mutant enzyme T120V/S226G/T320N, at pH 4.4 and 30°C); Cyclocybe aegerita [Mate 2017]
- 269 s-1 for benzyl alcohol (at pH 7.0 in sodium phosphate/citrate buffer, at 25°C); Cyclocybe aegerita [Ullrich 2004]
- 269 s-1 for benzyl alcohol (in sodium citrate buffer, pH 7.0, at 25°C); Cyclocybe aegerita [Kluge 2007]
- 271 s-1 for dimethylene-5-nitrobenzene (polyvinylalcohol/polyethylenglycol-gel-immobilized enzyme, at pH 7.0, temperature not specified in the publication); Cyclocybe aegerita [Poraj-Kobielska 2015]
- 283 s-1 for 2,2'-azinobis(3-ethylbenzthiazoline-6-sulfonic acid) (in sodium citrate buffer, pH 4.5, at 25°C); Cyclocybe aegerita [Kluge 2007]

References:
[Hofrichter 2006] Hofrichter, M.; Ullrich, R. Heme-thiolate haloperoxidases: versatile biocatalysts with biotechnological and environmental significance (2006), Appl. Microbiol. Biotechnol., 71, 276-288.
[Piontek 2010] Piontek, K.; Ullrich, R.; Liers, C.; Diederichs, K.; Plattner, D.A.; Hofrichter, M. Crystallization of a 45 kDa peroxygenase/peroxidase from the mushroom Agrocybe aegerita and structure determination by SAD utilizing only the haem iron (2010), Acta Crystallogr. Sect. F, 66, 693-698.
[Ullrich 2004] Ullrich, R.; Nuske, J.; Scheibner, K.; Spantzel, J.; Hofrichter, M. Novel haloperoxidase from the agaric basidiomycete Agrocybe aegerita oxidizes aryl alcohols and aldehydes (2004), Appl. Environ. Microbiol., 70, 4575-4581.
[Anh 2007] Anh, D.H.; Ullrich, R.; Benndorf, D.; Svatos, A.; Muck, A.; Hofrichter, M. The coprophilous mushroom Coprinus radians secretes a haloperoxidase that catalyzes aromatic peroxygenation (2007), Appl. Environ. Microbiol., 73, 5477-5485.
[Kluge 2007] Kluge, M.G.; Ullrich, R.; Scheibner, K.; Hofrichter, M. Spectrophotometric assay for detection of aromatic hydroxylation catalyzed by fungal haloperoxidase-peroxygenase (2007), Appl. Microbiol. Biotechnol., 75, 1473-1478.
[Kinne 2010] Kinne, M.; Zeisig, C.; Ullrich, R.; Kayser, G.; Hammel, K.E.; Hofrichter, M. Stepwise oxygenations of toluene and 4-nitrotoluene by a fungal peroxygenase (2010), Biochem. Biophys. Res. Commun., 397, 18-21.
[Peng 2010] Peng, L.; Wollenberger, U.; Hofrichter, M.; Ullrich, R.; Scheibner, K.; Scheller, F.W. Bioelectrocatalytic properties of Agrocybe aegerita peroxygenase (2010), Electrochim. Acta, 55, 7809-7813.
[Ullrich 2008] Ullrich, R.; Dolge, C.; Kluge, M.; Hofrichter, M. Pyridine as novel substrate for regioselective oxygenation with aromatic peroxygenase from Agrocybe aegerita (2008), FEBS Lett., 582, 4100-4106.
[Kinne 2009] Kinne, M.; Poraj-Kobielska, M.; Ralph, S.A.; Ullrich, R.; Hofrichter, M.; Hammel, K.E. Oxidative cleavage of diverse ethers by an extracellular fungal peroxygenase (2009), J. Biol. Chem., 284, 29343-29349.
[Kinne 2008] Kinne, M.; Ullrich, R.; Hammel, K.E.; Scheibner, K.; Hofrichter, M. Regioselective preparation of (R)-2-(4-hydroxyphenoxy)propionic acid with a fungal peroxygenase (2008), Tetrahedron Lett., 49, 5950-5953.
[Groebe 2011] Groebe, G.; Ullrich, R.; Pecyna, M.J.; Kapturska, D.; Friedrich, S.; Hofrichter, M.; Scheibner, K. High-yield production of aromatic peroxygenase by the agaric fungus Marasmius rotula (2011), AMB Express, 1, 31.
[Karich 2013] Karich, A.; Kluge, M.; Ullrich, R.; Hofrichter, M. Benzene oxygenation and oxidation by the peroxygenase of Agrocybe aegerita (2013), AMB Express, 3, 5.
[Peter 2013] Peter, S.; Kinne, M.; Ullrich, R.; Kayser, G.; Hofrichter, M. Epoxidation of linear, branched and cyclic alkenes catalyzed by unspecific peroxygenase (2013), Enzyme Microb. Technol., 52, 370-376.
[Hayakawa 2014a] Hayakawa, S.; Matsumura, H.; Nakamura, N.; Yohda, M.; Ohno, H. Identification of the rate-limiting step of the peroxygenase reactions catalyzed by the thermophilic cytochrome P450 from Sulfolobus tokodaii strain 7 (2014), FEBS J., 281, 1409-1416.
[Kluge 2012] Kluge, M.; Ullrich, R.; Scheibner, K.; Hofrichter, M. Stereoselective benzylic hydroxylation of alkylbenzenes and epoxidation of styrene derivatives catalyzed by the peroxygenase of Agrocybe aegerita (2012), Green Chem., 14, 440-446.
[Molina-Espeja 2014] Molina-Espeja, P.; Garcia-Ruiz, E.; Gonzalez-Perez, D.; Ullrich, R.; Hofrichter, M.; Alcalde, M. Directed evolution of unspecific peroxygenase from Agrocybe aegerita (2014), Appl. Environ. Microbiol., 80, 3496-3507 .
[Poraj-Kobielska 2015] Poraj-Kobielska, M.; Peter, S.; Leonhardt, S.; Ullrich, R.; Scheibner, K.; Hofrichter, M. Immobilization of unspecific peroxygenases (EC 1.11.2.1) in PVA/PEG gel and hollow fiber modules (2015), Biochem. Eng. J., 98, 144-150 .
[Kiebist 2015] Kiebist, J.; Holla, W.; Heidrich, J.; Poraj-Kobielska, M.; Sandvoss, M.; Simonis, R.; Groebe, G.; Atzrodt, J.; Hofrichter, M.; Scheibner, K. One-pot synthesis of human metabolites of SAR548304 by fungal peroxygenases (2015), Bioorg. Med. Chem., 23, 4324-4332 .
[Lucas 2015] Lucas, F.; Babot, E.; Canellas, M.; Del Rio, J.; Kalum, L.; Ullrich, R.; Hofrichter, M.; Guallar, V.; Martinez, A.; Gutierrez, A. Molecular determinants for selective C25-hydroxylation of vitamins D2 and D3 by fungal peroxygenases (2015), Catal. Sci. Technol., 6, 288-295 .
[Molina-Espeja 2016] Molina-Espeja, P.; Canellas, M.; Plou, F.J.; Hofrichter, M.; Lucas, F.; Guallar, V.; Alcalde, M. Synthesis of 1-naphthol by a natural peroxygenase engineered by directed evolution (2016), ChemBioChem, 17, 341-349 .
[Kiebist 2017] Kiebist, J.; Schmidtke, K.U.; Zimmermann, J.; Kellner, H.; Jehmlich, N.; Ullrich, R.; Zaender, D.; Hofrichter, M.; Scheibner, K. A peroxygenase from Chaetomium globosum catalyzes the selective oxygenation of testosterone (2017), ChemBioChem, 18, 563-569 .
[Hofrichter 2014] Hofrichter, M.; Ullrich, R. Oxidations catalyzed by fungal peroxygenases (2014), Curr. Opin. Chem. Biol., 19, 116-125 .
[Molina-Espeja 2015] Molina-Espeja, P.; Ma, S.; Mate, D.M.; Ludwig, R.; Alcalde, M. Tandem-yeast expression system for engineering and producing unspecific peroxygenase (2015), Enzyme Microb. Technol., 73-74, 29-33 .
[Carro 2015] Carro, J.; Ferreira, P.; Rodriguez, L.; Prieto, A.; Serrano, A.; Balcells, B.; Arda, A.; Jimenez-Barbero, J.; Gutierrez, A.; Ullrich, R.; Hofrichter, M.; Martinez, A.T. 5-hydroxymethylfurfural conversion by fungal aryl-alcohol oxidase and unspecific peroxygenase (2015), FEBS J., 282, 3218-3229 .
[Peter 2014] Peter, S.; Karich, A.; Ullrich, R.; Groebe, G.; Scheibner, K.; Hofrichter, M. Enzymatic one-pot conversion of cyclohexane into cyclohexanone Comparison of four fungal peroxygenases (2014), J. Mol. Catal. B, 103, 47-51 .
[Karich 2016] Karich, A.; Scheibner, K.; Ullrich, R.; Hofrichter, M. Exploring the catalase activity of unspecific peroxygenases and the mechanism of peroxide-dependent heme destruction (2016), J. Mol. Catal. B, 134, 238-246 .
[Wang 2015] Wang, X.; Ullrich, R.; Hofrichter, M.; Groves, J.T. Heme-thiolate ferryl of aromatic peroxygenase is basic and reactive (2015), Proc. Natl. Acad. Sci. USA, 112, 3686-3691 .
[Mate 2017] Mate, D.M.; Palomino, M.A.; Molina-Espeja, P.; Martin-Diaz, J.; Alcalde, M. Modification of the peroxygenative peroxidative activity ratio in the unspecific peroxygenase from Agrocybe aegerita by structure-guided evolution (2017), Protein Eng. Des. Sel., 30, 191-198 .
[Hayakawa 2014b] Hayakawa, S.; Matsumura, H.; Nakamura, N.; Yohda, M.; Ohno, H. Identification of the rate-limiting step of the peroxygenase reactions catalyzed by the thermophilic cytochrome P450 from Sulfolobus tokodaii strain 7 (2014), FEBS J., 281, 1409-1416 .
[Rotilio 2021] Rotilio, L.; Swoboda, A.; Ebner, K.; Rinnofner, C.; Glieder, A.; Kroutil, W.; Mattevi, A. Structural and biochemical studies enlighten the unspecific peroxygenase from Hypoxylon sp. EC38 as an efficient oxidative biocatalyst (2021), ACS Catal., 11, 11511-11525 .
[Knorrscheidt 2021a] Knorrscheidt, A.; Soler, J.; Huenecke, N.; Puellmann, P.; Garcia-Borras, M.; Weissenborn, M.J. Accessing chemo- and regioselective benzylic and aromatic oxidations by protein engineering of an unspecific peroxygenase (2021), ACS Catal., 11, 7327-7338 .
[Linde 2020] Linde, D.; Olmedo, A.; Gonzalez-Benjumea, A.; Estevez, M.; Renau-Minguez, C.; Carro, J.; Fernandez-Fueyo, E.; Gutierrez, A.; Martinez, A. Two new unspecific peroxygenases from heterologous expression of fungal genes in Escherichia coli (2020), Appl. Environ. Microbiol., 86, e02899-19 .
[de Santos 2021] de Santos, P.; Hoang, M.; Kiebist, J.; Kellner, H.; Ullrich, R.; Scheibner, K.; Hofrichter, M.; Liers, C.; Alcalde, M. Functional expression of two unusual acidic peroxygenases from Candolleomyces aberdarensis in yeasts by adopting evolved secretion mutations (2021), Appl. Environ. Microbiol., 87, 1-14 .
[Martin-Diaz 2021] Martin-Diaz, J.; Molina-Espeja, P.; Hofrichter, M.; Hollmann, F.; Alcalde, M. Directed evolution of unspecific peroxygenase in organic solvents (2021), Biotechnol. Bioeng., 118, 3002-3014 .
[Knorrscheidt 2021b] Knorrscheidt, A.; Soler, J.; Huenecke, N.; Puellmann, P.; Garcia-Borras, M.; Weissenborn, M. Simultaneous screening of multiple substrates with an unspecific peroxygenase enabled modified alkane and alkene oxyfunctionalisations (2021), Catal. Sci. Technol., 11, 6058-6064 .
[Aranda 2018a] Aranda, C.; Ullrich, R.; Kiebist, J.; Scheibner, K.; Del Rio, J.; Hofrichter, M.; Martinez, A.; Gutierrez, A. Selective synthesis of the resveratrol analogue 4,4'-dihydroxy-trans-stilbene and stilbenoids modification by fungal peroxygenases (2018), Catal. Sci. Technol., 8, 2394-2401 .
[Aranda 2019] Aranda, C.; Municoy, M.; Guallar, V.; Kiebist, J.; Scheibner, K.; Ullrich, R.; Del Rio, J.; Hofrichter, M.; Martinez, A.; Gutierrez, A. Selective synthesis of 4-hydroxyisophorone and 4-ketoisophorone by fungal peroxygenases (2019), Catal. Sci. Technol., 9, 1398-1405 .
[Aranda 2018b] Aranda, C.; Olmedo, A.; Kiebist, J.; Scheibner, K.; del Rio, J.; Martinez, A.; Gutierrez, A. Selective epoxidation of fatty acids and fatty acid methyl esters by fungal peroxygenases (2018), ChemCatChem, 10, 3964-3968 .
[Kinner 2021] Kinner, A.; Rosenthal, K.; Luetz, S. Identification and expression of new unspecific peroxygenases - Recent advances, challenges and opportunities (2021), Front. Bioeng. Biotechnol., 9, 705630 .
[Mireles 2021] Mireles, R.; Ramirez-Ramirez, J.; Alcalde, M.; Ayala, M. Ether oxidation by an evolved fungal heme-peroxygenase Insights into substrate recognition and reactivity (2021), J. Fungi (Basel), 7, 608.
[Ullrich 2018] Ullrich, R.; Poraj-Kobielska, M.; Scholze, S.; Halbout, C.; Sandvoss, M.; Pecyna, M.J.; Scheibner, K.; Hofrichter, M. Side chain removal from corticosteroids by unspecific peroxygenase (2018), J. Inorg. Biochem., 183, 84-93 .